Class: G protein-coupled receptor

Members:
1. M1 receptor: CHRM1 (cholinergic receptor muscarinic 1)
2. M2 receptor: CHRM2 (cholinergic receptor muscarinic 2)
3. M3 receptor: CHRM3 (cholinergic receptor muscarinic 3)
4. M4 receptor: CHRM4 (cholinergic receptor muscarinic 4)
5. M5 receptor: CHRM5 (cholinergic receptor muscarinic 5)

Target family: Acetylcholine receptors (muscarinic)